iNRG857_1313: Biomass and maintenance functions
Organism: Escherichia coli O83:H1 str. NRG 857C
4 reactions and 1 gene.

reaction | equation | compartment | EC | gene rule | PMID
E. coli biomass objective function (iJO1366) - WT - with 53.95 GAM estimate | 0.000223 10-Formyltetrahydrofolate [cytosol] + 0.000223 2-Demethylmenaquinol 8 [cytosol] + 2.5e-05 [2Fe-2S] iron-sulfur cluster [cytosol] + 0.000248 [4Fe-4S] iron-sulfur cluster [cytosol] + 0.000223 5-Methyltetrahydrofolate [cytosol] + 0.000279 Acetyl-CoA [cytosol] + 0.000223 Adenosylcobalamin [cytosol] + 0.499149 L-Alanine [cytosol] + 0.000223 S-Adenosyl-L-methionine [cytosol] + 0.28742 L-Arginine [cytosol] + 0.234232 L-Asparagine [cytosol] + 0.234232 L-Aspartate [cytosol] + 54.12 ATP [cytosol] + 0.000116 Bis-molybdopterin guanine dinucleotide [cytosol] + 2e-06 Biotin [cytosol] + 0.004952 Calcium [cytosol] + 0.000223 Chorismate [cytosol] + 0.004952 Chloride [cytosol] + 0.002944 Cardiolipin (tetrahexadecanoyl, n-C16:0) [periplasm] + 0.00229 Cardiolipin (tetrahexadec-9-enoyl, n-C16:1) [periplasm] + 0.00118 Cardiolipin (tetraoctadec-11-enoyl, n-C18:1) [periplasm] + 0.000168 CoA [cytosol] + 2.4e-05 Co2+ [cytosol] + 0.008151 Core oligosaccharide lipid A [extracellular space] + 0.129799 CTP [cytosol] + 0.000674 Copper [cytosol] + 0.088988 L-Cysteine [cytosol] + 0.024805 DATP [cytosol] + 0.025612 DCTP [cytosol] + 0.025612 DGTP [cytosol] + 0.024805 DTTP [cytosol] + 0.000223 Enterochelin [cytosol] + 0.000223 FAD [cytosol] + 0.006388 Fe2+ [cytosol] + 0.007428 Iron (Fe3+) [cytosol] + 0.255712 L-Glutamine [cytosol] + 0.255712 L-Glutamate [cytosol] + 0.595297 Glycine [cytosol] + 0.154187 Glycogen [cytosol] + 0.000223 Reduced glutathione [cytosol] + 0.209121 GTP [cytosol] + 48.7529 H2O [cytosol] + 0.000223 Heme O [cytosol] + 0.092056 L-Histidine [cytosol] + 0.282306 L-Isoleucine [cytosol] + 0.18569 Potassium [cytosol] + 0.437778 L-Leucine [cytosol] + 3e-06 Lipoate (protein bound) [cytosol] + 0.333448 L-Lysine [cytosol] + 3.1e-05 Malonyl CoA [cytosol] + 0.149336 L-Methionine [cytosol] + 0.008253 Magnesium [cytosol] + 0.000223 5,10-Methylenetetrahydrofolate [cytosol] + 0.000658 Manganese [cytosol] + 7e-06 Molybdate [cytosol] + 7e-06 Molybdopterin cytosine dinucleotide [cytosol] + 7e-06 Molybdopterin guanine dinucleotide [cytosol] + 0.000223 Menaquinol 8 [cytosol] + 0.001345 Two linked disacharide tripeptide murein units (uncrosslinked, middle of chain) [periplasm] + 0.000605 Two disacharide linked murein units, tripeptide crosslinked tetrapeptide (A2pm->D-ala) (middle of chain) [periplasm] + 0.005381 Two linked disacharide tetrapeptide murein units (uncrosslinked, middle of chain) [periplasm] + 0.005448 Two disacharide linked murein units, tetrapeptide corsslinked tetrapeptide (A2pm->D-ala) (middle of chain) [periplasm] + 0.000673 Three disacharide linked murein units (tetrapeptide crosslinked tetrapeptide (A2pm->D-ala) & tetrapeptide corsslinked tetrapeptide (A2pm->D-ala)) (middle of chain) [periplasm] + 0.001787 NAD+ [cytosol] + 4.5e-05 NADH [cytosol] + 0.000112 NADP+ [cytosol] + 0.000335 NADPH [cytosol] + 0.012379 Ammonium [cytosol] + 0.000307 Nickel [cytosol] + 0.012366 Phosphatidylethanolamine (dihexadecanoyl, n-C16:0) [cytosol] + 0.031798 Phosphatidylethanolamine (dihexadecanoyl, n-C16:0) [periplasm] + 0.009618 Phosphatidylethanolamine (dihexadec-9enoyl, n-C16:1) [cytosol] + 0.024732 Phosphatidylethanolamine (dihexadec-9enoyl, n-C16:1) [periplasm] + 0.004957 Phosphatidylethanolamine (dioctadec-11-enoyl, n-C18:1) [cytosol] + 0.012747 Phosphatidylethanolamine (dioctadec-11-enoyl, n-C18:1) [periplasm] + 0.005707 Phosphatidylglycerol (dihexadecanoyl, n-C16:0) [cytosol] + 0.004892 Phosphatidylglycerol (dihexadecanoyl, n-C16:0) [periplasm] + 0.004439 Phosphatidylglycerol (dihexadec-9-enoyl, n-C16:1) [cytosol] + 0.003805 Phosphatidylglycerol (dihexadec-9-enoyl, n-C16:1) [periplasm] + 0.002288 Phosphatidylglycerol (dioctadec-11-enoyl, n-C18:1) [cytosol] + 0.001961 Phosphatidylglycerol (dioctadec-11-enoyl, n-C18:1) [periplasm] + 0.180021 L-Phenylalanine [cytosol] + 0.000223 Protoheme [cytosol] + 0.214798 L-Proline [cytosol] + 0.03327 Putrescine [cytosol] + 0.000223 Pyridoxal 5'-phosphate [cytosol] + 0.000223 Ubiquinol-8 [cytosol] + 0.000223 Riboflavin [cytosol] + 0.209684 L-Serine [cytosol] + 0.000223 Siroheme [cytosol] + 0.004126 Sulfate [cytosol] + 0.006744 Spermidine [cytosol] + 9.8e-05 Succinyl-CoA [cytosol] + 0.000223 5,6,7,8-Tetrahydrofolate [cytosol] + 0.000223 Thiamine diphosphate [cytosol] + 0.246506 L-Threonine [cytosol] + 0.055234 L-Tryptophan [cytosol] + 0.133993 L-Tyrosine [cytosol] + 5.5e-05 Undecaprenyl diphosphate [cytosol] + 0.140101 UTP [cytosol] + 0.411184 L-Valine [cytosol] + 0.000324 Zinc [cytosol] => 53.95 ADP [cytosol] + 53.95 H+ [cytosol] + 53.9459 Phosphate [cytosol] + 0.749831 Diphosphate [cytosol] | several | - | - | -
E. coli biomass objective function (iJO1366) - core - with 53.95 GAM estimate | 0.000223 10-Formyltetrahydrofolate [cytosol] + 2.6e-05 [2Fe-2S] iron-sulfur cluster [cytosol] + 0.000223 2-Octaprenyl-6-hydroxyphenol [cytosol] + 0.00026 [4Fe-4S] iron-sulfur cluster [cytosol] + 0.513689 L-Alanine [cytosol] + 0.000223 S-Adenosyl-L-methionine [cytosol] + 0.295792 L-Arginine [cytosol] + 0.241055 L-Asparagine [cytosol] + 0.241055 L-Aspartate [cytosol] + 54.1248 ATP [cytosol] + 0.000122 Bis-molybdopterin guanine dinucleotide [cytosol] + 2e-06 Biotin [cytosol] + 0.005205 Calcium [cytosol] + 0.005205 Chloride [cytosol] + 0.000576 CoA [cytosol] + 2.5e-05 Co2+ [cytosol] + 0.133508 CTP [cytosol] + 0.000709 Copper [cytosol] + 0.09158 L-Cysteine [cytosol] + 0.026166 DATP [cytosol] + 0.027017 DCTP [cytosol] + 0.027017 DGTP [cytosol] + 0.026166 DTTP [cytosol] + 0.000223 FAD [cytosol] + 0.006715 Fe2+ [cytosol] + 0.007808 Iron (Fe3+) [cytosol] + 0.26316 L-Glutamine [cytosol] + 0.26316 L-Glutamate [cytosol] + 0.612638 Glycine [cytosol] + 0.215096 GTP [cytosol] + 48.6015 H2O [cytosol] + 0.094738 L-Histidine [cytosol] + 0.290529 L-Isoleucine [cytosol] + 0.195193 Potassium [cytosol] + 0.019456 KDO(2)-lipid IV(A) [extracellular space] + 0.450531 L-Leucine [cytosol] + 0.343161 L-Lysine [cytosol] + 0.153686 L-Methionine [cytosol] + 0.008675 Magnesium [cytosol] + 0.000223 5,10-Methylenetetrahydrofolate [cytosol] + 0.000691 Manganese [cytosol] + 7e-06 Molybdate [cytosol] + 0.013894 Two disacharide linked murein units, pentapeptide crosslinked tetrapeptide (A2pm->D-ala) (middle of chain) [periplasm] + 0.001831 NAD+ [cytosol] + 0.000447 NADP+ [cytosol] + 0.013013 Ammonium [cytosol] + 0.000323 Nickel [cytosol] + 0.017868 Phosphatidylethanolamine (dihexadecanoyl, n-C16:0) [cytosol] + 0.045946 Phosphatidylethanolamine (dihexadecanoyl, n-C16:0) [periplasm] + 0.054154 Phosphatidylethanolamine (dihexadec-9enoyl, n-C16:1) [cytosol] + 0.02106 Phosphatidylethanolamine (dihexadec-9enoyl, n-C16:1) [periplasm] + 0.185265 L-Phenylalanine [cytosol] + 0.000223 Protoheme [cytosol] + 0.221055 L-Proline [cytosol] + 0.000223 Pyridoxal 5'-phosphate [cytosol] + 0.000223 Riboflavin [cytosol] + 0.215792 L-Serine [cytosol] + 0.000223 Siroheme [cytosol] + 0.004338 Sulfate [cytosol] + 0.000223 5,6,7,8-Tetrahydrofolate [cytosol] + 0.000223 Thiamine diphosphate [cytosol] + 0.253687 L-Threonine [cytosol] + 0.056843 L-Tryptophan [cytosol] + 0.137896 L-Tyrosine [cytosol] + 5.5e-05 Undecaprenyl diphosphate [cytosol] + 0.144104 UTP [cytosol] + 0.423162 L-Valine [cytosol] + 0.000341 Zinc [cytosol] => 53.95 ADP [cytosol] + 53.95 H+ [cytosol] + 53.9457 Phosphate [cytosol] + 0.773903 Diphosphate [cytosol] | several | - | - | -
ATP maintenance requirement | ATP + H2O => ADP + H+ + Phosphate | cytosol | 3.6.1.5, 3.6.3.34, 3.6.3.20, 3.6.3.53, 3.6.3.8, 3.6.3.32, 3.6.4.12, 3.6.3.48, 3.6.3.40, 3.6.3.9, 3.6.3.23, 3.6.3.22, 3.6.3.54, 3.6.3.1, 3.6.1.8, 3.6.3.29, 3.6.3.17, 3.6.3.50, 3.6.3.39, 3.6.3.19, 3.6.3.4, 3.6.3.35, 3.6.3.16, 3.6.4.4, 3.6.3.37, 3.6.4.8, 3.6.3.31, 3.6.3.6, 3.6.4.5, 3.6.3.52, 3.6.3.2, 3.6.3.14, 3.6.3.51, 3.6.3.25, 3.6.3.38, 3.6.3.33, 3.6.3.43, 3.6.4.10, 3.6.4.13, 3.6.3.3, 3.6.3.10, 3.6.3.24, 3.6.3.44, 3.6.3.15, 3.6.3.5, 3.6.1.3, 3.6.1.15, 3.6.4.2, 3.6.4.3, 3.6.3.42, 3.6.3.11, 3.6.3.28, 3.6.3.30, 3.6.4.1, 3.6.4.11, 3.6.3.47, 3.6.4.6, 3.6.3.36, 3.6.3.21, 3.6.3.12, 3.6.3.18, 3.6.3.26, 3.6.3.27, 3.6.3.7, 3.6.4.9, 3.6.4.7, 3.6.3.46, 3.6.3.41, 3.6.3.49 | - | -
Nucleoside-triphosphatase (ATP) | ATP + H2O => ADP + H+ + Phosphate | cytosol | 3.6.1.5, 3.6.3.34, 3.6.3.20, 3.6.3.53, 3.6.3.8, 3.6.3.32, 3.6.4.12, 3.6.3.48, 3.6.3.40, 3.6.3.9, 3.6.3.23, 3.6.3.22, 3.6.3.54, 3.6.3.1, 3.6.1.8, 3.6.3.29, 3.6.3.17, 3.6.3.50, 3.6.3.39, 3.6.3.19, 3.6.3.4, 3.6.3.35, 3.6.3.16, 3.6.4.4, 3.6.3.37, 3.6.4.8, 3.6.3.31, 3.6.3.6, 3.6.4.5, 3.6.3.52, 3.6.3.2, 3.6.3.14, 3.6.3.51, 3.6.3.25, 3.6.3.38, 3.6.3.33, 3.6.3.43, 3.6.4.10, 3.6.4.13, 3.6.3.3, 3.6.3.10, 3.6.3.24, 3.6.3.44, 3.6.3.15, 3.6.3.5, 3.6.1.3, 3.6.1.15, 3.6.4.2, 3.6.4.3, 3.6.3.42, 3.6.3.11, 3.6.3.28, 3.6.3.30, 3.6.4.1, 3.6.4.11, 3.6.3.47, 3.6.4.6, 3.6.3.36, 3.6.3.21, 3.6.3.12, 3.6.3.18, 3.6.3.26, 3.6.3.27, 3.6.3.7, 3.6.4.9, 3.6.4.7, 3.6.3.46, 3.6.3.41, 3.6.3.49 | NRG857_21165 | -